FUT11: pathway-derived functional interactions
Reactome functional interaction network. Organism: Homo sapiens.

- FUT11 acts on [catalysis] EMID1, MMRN1, MMRN2.